beta-cryptoxanthin + O2 = all-trans-10'-apo-beta-carotenal + (3R)-hydroxy-beta-ionone
Rhea reaction RHEA:68440

Left side:
- beta-cryptoxanthin [β-cryptoxanthin]: CHEBI:10362; formula C40H56O, charge 0; SMILES CC1=C(/C=C/C(C)=C/C=C/C(C)=C/C=C/C=C(C)/C=C/C=C(C)/C=C/C2=C(C)C[C@@H](O)CC2(C)C)C(C)(C)CCC1
- O2 [dioxygen]: CHEBI:15379; formula O2, charge 0; SMILES O=O
Right side:
- all-trans-10'-apo-beta-carotenal [10'-apo-β-carotenal]: CHEBI:53153; formula C27H36O, charge 0; SMILES CC1=C(/C=C/C(C)=C/C=C/C(C)=C/C=C/C=C(C)/C=C/C=O)C(C)(C)CCC1
- (3R)-hydroxy-beta-ionone [(3R)-hydroxy-β-ionone]: CHEBI:53173; formula C13H20O2, charge 0; SMILES CC(=O)/C=C/C1=C(C)C[C@@H](O)CC1(C)C
Reaction SMILES (left to right): CC1=C(/C=C/C(C)=C/C=C/C(C)=C/C=C/C=C(C)/C=C/C=C(C)/C=C/C2=C(C)C[C@@H](O)CC2(C)C)C(C)(C)CCC1.O=O>>[H]C(=O)/C=C/C(C)=C/C=C/C=C(C)/C=C/C=C(C)/C=C/C1=C(C)CCCC1(C)C.CC(=O)/C=C/C1=C(C)C[C@@H](O)CC1(C)C
Status: approved, chemically balanced.

Enzymes curated in Swiss-Prot (5 proteins, 5 organisms):
- Mus musculus (Mouse): Bco2, Carotenoid-cleaving dioxygenase, mitochondrial (Q99NF1; physiological direction left-to-right; experimental; PMID:21106934)
- Mustela putorius furo (European domestic ferret) (Mustela furo): BCO2, Carotenoid-cleaving dioxygenase, mitochondrial (Q6QT07; physiological direction left-to-right; experimental; PMID:21081106)
- Homo sapiens (Human): BCO2, Carotenoid-cleaving dioxygenase, mitochondrial (Q9BYV7; physiological direction left-to-right; by similarity)
- Macaca fascicularis (Crab-eating macaque) (Cynomolgus monkey): BCO2, Carotenoid-cleaving dioxygenase, mitochondrial (Q8HXG8; physiological direction left-to-right; by similarity)
- Pongo abelii (Sumatran orangutan) (Pongo pygmaeus abelii): BCO2, Carotenoid-cleaving dioxygenase, mitochondrial (Q5RF16; physiological direction left-to-right; by similarity)

Literature: PMID:21106934, PMID:21081106
